enabled by CDC10 Scer
GO-CAM causal activity model. Organism: Saccharomyces cerevisiae S288C.

Other statements:
- CDC10 (located in cellular bud neck septin ring) [direct assay: PMID 31990274]

Gene products: CDC10